iYali: Reactions with no subsystem (part 4 of 5)
Organism: Yarrowia lipolytica
657 reactions and 181 genes.

394. L-sorbose transport (y001910)
   L-sorbose [extracellular] <-> L-sorbose [cytoplasm]
   Note: Modeling reaction required for intercellular transport, gene unknown

395. M(IP)2C transport (y001920)
   inositol phosphomannosylinositol phosphoceramide A (C24) [Golgi] <-> inositol phosphomannosylinositol phosphoceramide A (C24) [endoplasmic reticulum]
   Note: Modeling reaction required for intercellular transport, gene unknown

396. M(IP)2C transport (y001921)
   inositol phosphomannosylinositol phosphoceramide B (C24) [Golgi] <-> inositol phosphomannosylinositol phosphoceramide B (C24) [endoplasmic reticulum]
   Note: Modeling reaction required for intercellular transport, gene unknown

397. M(IP)2C transport (y001922)
   inositol phosphomannosylinositol phosphoceramide B' (C24) [Golgi] <-> inositol phosphomannosylinositol phosphoceramide B' (C24) [endoplasmic reticulum]
   Note: Modeling reaction required for intercellular transport, gene unknown

398. M(IP)2C transport (y001923)
   inositol phosphomannosylinositol phosphoceramide C (C24) [Golgi] <-> inositol phosphomannosylinositol phosphoceramide C (C24) [endoplasmic reticulum]
   Note: Modeling reaction required for intercellular transport, gene unknown

399. M(IP)2C transport (y001924)
   inositol phosphomannosylinositol phosphoceramide D (C24) [Golgi] <-> inositol phosphomannosylinositol phosphoceramide D (C24) [endoplasmic reticulum]
   Note: Modeling reaction required for intercellular transport, gene unknown

400. M(IP)2C transport (y001925)
   inositol phosphomannosylinositol phosphoceramide A (C26) [Golgi] <-> inositol phosphomannosylinositol phosphoceramide A (C26) [endoplasmic reticulum]
   Note: Modeling reaction required for intercellular transport, gene unknown

401. M(IP)2C transport (y001926)
   inositol phosphomannosylinositol phosphoceramide B (C26) [Golgi] <-> inositol phosphomannosylinositol phosphoceramide B (C26) [endoplasmic reticulum]
   Note: Modeling reaction required for intercellular transport, gene unknown

402. M(IP)2C transport (y001927)
   inositol phosphomannosylinositol phosphoceramide B' (C26) [Golgi] <-> inositol phosphomannosylinositol phosphoceramide B' (C26) [endoplasmic reticulum]
   Note: Modeling reaction required for intercellular transport, gene unknown

403. M(IP)2C transport (y001928)
   inositol phosphomannosylinositol phosphoceramide C (C26) [Golgi] <-> inositol phosphomannosylinositol phosphoceramide C (C26) [endoplasmic reticulum]
   Note: Modeling reaction required for intercellular transport, gene unknown

404. M(IP)2C transport (y001929)
   inositol phosphomannosylinositol phosphoceramide D (C26) [Golgi] <-> inositol phosphomannosylinositol phosphoceramide D (C26) [endoplasmic reticulum]
   Note: Modeling reaction required for intercellular transport, gene unknown

405. mannan transport (y001932)
   mannan [cytoplasm] <-> mannan [endoplasmic reticulum]
   Note: Modeling reaction required for intercellular transport, gene unknown

406. methionine transport (y001935)
   L-methionine [mitochondrion] -> L-methionine [cytoplasm]
   Note: Modeling reaction required for intercellular transport, gene unknown

407. MIPC transport (y001937)
   mannosylinositol phosphorylceramide A (C24) [Golgi] <-> mannosylinositol phosphorylceramide A (C24) [endoplasmic reticulum]
   Note: Modeling reaction required for intercellular transport, gene unknown

408. MIPC transport (y001938)
   mannosylinositol phosphorylceramide B (C24) [Golgi] <-> mannosylinositol phosphorylceramide B (C24) [endoplasmic reticulum]
   Note: Modeling reaction required for intercellular transport, gene unknown

409. MIPC transport (y001939)
   mannosylinositol phosphorylceramide B' (C24) [Golgi] <-> mannosylinositol phosphorylceramide B' (C24) [endoplasmic reticulum]
   Note: Modeling reaction required for intercellular transport, gene unknown

410. MIPC transport (y001940)
   mannosylinositol phosphorylceramide C (C24) [Golgi] <-> mannosylinositol phosphorylceramide C (C24) [endoplasmic reticulum]
   Note: Modeling reaction required for intercellular transport, gene unknown

411. MIPC transport (y001941)
   mannosylinositol phosphorylceramide D (C24) [Golgi] <-> mannosylinositol phosphorylceramide D (C24) [endoplasmic reticulum]
   Note: Modeling reaction required for intercellular transport, gene unknown

412. MIPC transport (y001942)
   mannosylinositol phosphorylceramide A (C26) [Golgi] <-> mannosylinositol phosphorylceramide A (C26) [endoplasmic reticulum]
   Note: Modeling reaction required for intercellular transport, gene unknown

413. MIPC transport (y001943)
   mannosylinositol phosphorylceramide B (C26) [Golgi] <-> mannosylinositol phosphorylceramide B (C26) [endoplasmic reticulum]
   Note: Modeling reaction required for intercellular transport, gene unknown

414. MIPC transport (y001944)
   mannosylinositol phosphorylceramide B' (C26) [Golgi] <-> mannosylinositol phosphorylceramide B' (C26) [endoplasmic reticulum]
   Note: Modeling reaction required for intercellular transport, gene unknown

415. MIPC transport (y001945)
   mannosylinositol phosphorylceramide C (C26) [Golgi] <-> mannosylinositol phosphorylceramide C (C26) [endoplasmic reticulum]
   Note: Modeling reaction required for intercellular transport, gene unknown

416. MIPC transport (y001946)
   mannosylinositol phosphorylceramide D (C26) [Golgi] <-> mannosylinositol phosphorylceramide D (C26) [endoplasmic reticulum]
   Note: Modeling reaction required for intercellular transport, gene unknown

417. NADPH transport (y001964)
   NADPH [cytoplasm] <-> NADPH [endoplasmic reticulum]
   Note: Modeling reaction required for intercellular transport, gene unknown

418. NH3 transport (y001965)
   ammonium [cytoplasm] <-> ammonium [mitochondrion]
   Note: Modeling reaction required for intercellular transport, gene unknown

419. nicotinamide diffusion (y001966)
   nicotinamide [cytoplasm] <-> nicotinamide [nucleus]
   Note: Modeling reaction required for intercellular transport, gene unknown

420. NMN transport (y001972)
   NMN [extracellular] -> NMN [cytoplasm]
   Note: Modeling reaction required for intercellular transport, gene unknown

421. NMN transport (y001970)
   NMN [cytoplasm] <-> NMN [nucleus]
   Note: Modeling reaction required for intercellular transport, gene unknown

422. NMN transport (y001971)
   NMN [cytoplasm] <-> NMN [peroxisome]
   Note: Modeling reaction required for intercellular transport, gene unknown

423. O2 transport (y001977)
   oxygen [cytoplasm] <-> oxygen [endoplasmic reticulum]
   Note: Modeling reaction required for intercellular transport, gene unknown

424. O2 transport (y001978)
   oxygen [cytoplasm] <-> oxygen [mitochondrion]
   Note: Modeling reaction required for intercellular transport, gene unknown

425. O2 transport (y001979)
   oxygen [extracellular] <-> oxygen [cytoplasm]
   Note: Modeling reaction required for intercellular transport, gene unknown

426. O2 transport (y001980)
   oxygen [cytoplasm] <-> oxygen [peroxisome]
   Note: Modeling reaction required for intercellular transport, gene unknown

427. octadecanoate (n-C18:0) transport (y001981)
   stearate [extracellular] <-> stearate [cytoplasm]
   Note: Modeling reaction required for intercellular transport, gene unknown

428. octadecanoate (n-C18:0) transport (y001236)
   stearate [cytoplasm] <-> stearate [peroxisome]
   Evidence: PMID 8993619
   Note: Modeling reaction required for intercellular transport, gene unknown

429. stearate transport, cytoplasm-ER membrane (y003512)
   stearate [cytoplasm] <-> stearate [endoplasmic reticulum membrane]
   Note: Modeling reaction required for intercellular transport, gene unknown

430. octadecanoate (n-C18:0) transport, cytoplasm-lipid particle (y003573)
   stearate [cytoplasm] <-> stearate [lipid particle]
   Note: Modeling reaction required for intercellular transport, gene unknown

431. stearate transport, cell envelope-cytoplasm (y003610)
   stearate [cell envelope] <-> stearate [cytoplasm]
   Note: Modeling reaction required for intercellular transport, gene unknown

432. stearate transport, mitochondrial membrane-cytoplasm (y003679)
   stearate [mitochondrial membrane] <-> stearate [cytoplasm]
   Note: Modeling reaction required for intercellular transport, gene unknown

433. oxaloacetate transport (y001988)
   oxaloacetate [cytoplasm] <-> oxaloacetate [extracellular]
   Note: Modeling reaction required for intercellular transport, gene unknown

434. palmitoyl-CoA transport (y001995)
   palmitoyl-CoA [cytoplasm] <-> palmitoyl-CoA [endoplasmic reticulum]
   Note: Modeling reaction required for intercellular transport, gene unknown

435. panthetheine 4'-phosphate transport (y001996)
   pantetheine 4'-phosphate [cytoplasm] <-> pantetheine 4'-phosphate [mitochondrion]
   Note: Modeling reaction required for intercellular transport, gene unknown

436. phenylacetaldehyde transport (y002002)
   phenylacetaldehyde [cytoplasm] <-> phenylacetaldehyde [extracellular]
   Note: Modeling reaction required for intercellular transport, gene unknown

437. phenylacetaldehyde transport (y002003)
   phenylacetaldehyde [cytoplasm] <-> phenylacetaldehyde [mitochondrion]
   Note: Modeling reaction required for intercellular transport, gene unknown

438. phosphate transport (y002008)
   phosphate [cytoplasm] <-> phosphate [vacuole]
   Note: Modeling reaction required for intercellular transport, gene unknown

439. protoporphyrinogen IX transport (y002022)
   protoporphyrinogen [cytoplasm] <-> protoporphyrinogen [mitochondrion]
   Note: Modeling reaction required for intercellular transport, gene unknown

440. PRPP transport (y002023)
   PRPP [cytoplasm] <-> PRPP [mitochondrion]
   Note: Modeling reaction required for intercellular transport, gene unknown

441. pyrophosphate transport (y002032)
   diphosphate [cytoplasm] <-> diphosphate [mitochondrion]
   Note: Modeling reaction required for intercellular transport, gene unknown

442. quinolinate transport (y002036)
   quinolinate [cytoplasm] <-> quinolinate [mitochondrion]
   Note: Modeling reaction required for intercellular transport, gene unknown

443. reduced thioredoxin transport (y002037)
   TRX1 [cytoplasm] <-> TRX1 [peroxisome]
   Note: Modeling reaction required for intercellular transport, gene unknown

444. riboflavin transport (y002040)
   riboflavin [extracellular] -> riboflavin [cytoplasm]
   Note: Modeling reaction required for intercellular transport, gene unknown

445. riboflavin transport (y002039)
   riboflavin [cytoplasm] -> riboflavin [mitochondrion]
   Note: Modeling reaction required for intercellular transport, gene unknown

446. ribose transporter (y002041)
   D-ribose [extracellular] -> D-ribose [cytoplasm]
   Note: Modeling reaction required for intercellular transport, gene unknown

447. squalene transport (y002053)
   squalene [cytoplasm] <-> squalene [endoplasmic reticulum]
   Note: Modeling reaction required for intercellular transport, gene unknown

448. squalene-2,3-epoxide transport (y002054)
   (S)-2,3-epoxysqualene [endoplasmic reticulum] <-> (S)-2,3-epoxysqualene [cytoplasm]
   Note: Modeling reaction required for intercellular transport, gene unknown

449. thymidine transport (y002075)
   thymidine [extracellular] -> thymidine [cytoplasm]
   Note: Modeling reaction required for intercellular transport, gene unknown

450. trehalose transporter (y002079)
   H+ [cytoplasm] + trehalose [cytoplasm] <-> H+ [extracellular] + trehalose [extracellular]
   Genes: YALI0A14212g or YALI0B00396g
   Evidence: PMID 10957961
   Note: Reaction included due to orthology with S. cerevisiae gene, added by getModelFromHomology

451. trehalose vacuolar transport (y002080)
   trehalose [cytoplasm] <-> trehalose [vacuole]
   Note: Modeling reaction required for intercellular transport, gene unknown

452. tryptophol transport (y002084)
   tryptophol [cytoplasm] <-> tryptophol [extracellular]
   Note: Modeling reaction required for intercellular transport, gene unknown

453. tryptophol transport (y002085)
   tryptophol [cytoplasm] <-> tryptophol [mitochondrion]
   Note: Modeling reaction required for intercellular transport, gene unknown

454. water diffusion (y002094)
   H2O [cytoplasm] <-> H2O [endoplasmic reticulum]
   Note: Modeling reaction required for intercellular transport, gene unknown

455. water diffusion (y002095)
   H2O [cytoplasm] <-> H2O [Golgi]
   Note: Modeling reaction required for intercellular transport, gene unknown

456. water diffusion (y002096)
   H2O [cytoplasm] <-> H2O [mitochondrion]
   Note: Modeling reaction required for intercellular transport, gene unknown

457. water diffusion (y002097)
   H2O [cytoplasm] <-> H2O [nucleus]
   Note: Modeling reaction required for intercellular transport, gene unknown

458. water diffusion (y002098)
   H2O [cytoplasm] <-> H2O [peroxisome]
   Note: Modeling reaction required for intercellular transport, gene unknown

459. water diffusion (y002099)
   H2O [cytoplasm] <-> H2O [vacuole]
   Note: Modeling reaction required for intercellular transport, gene unknown

460. xanthine transport (y002101)
   9H-xanthine [extracellular] <-> 9H-xanthine [cytoplasm]
   Note: Modeling reaction required for intercellular transport, gene unknown

461. xanthine phosphoribosyltransferase (y001091), EC 2.4.2.-
   9H-xanthine + PRPP -> diphosphate + xanthosine-5-phosphate  (cytoplasm)
   Genes: YALI0E16753g
   Note: Reaction included due to orthology and bidirectional BLAST with S. cerevisiae gene, added by getModelFromHomology

462. xanthosine transport (y002103)
   xanthosine [extracellular] -> xanthosine [cytoplasm]
   Note: Modeling reaction required for intercellular transport, gene unknown

463. xylitol transport (y002105)
   xylitol [extracellular] <-> xylitol [cytoplasm]
   Note: Modeling reaction required for intercellular transport, gene unknown

464. coenzyme A transport (y002125)
   coenzyme A [cytoplasm] <-> coenzyme A [lipid particle]
   Evidence: PMID 22672422
   Note: Modeling reaction required for intercellular transport, gene unknown

465. 14-demethyllanosterol transport (y002136)
   14-demethyllanosterol [extracellular] <-> 14-demethyllanosterol [cytoplasm]
   Note: Modeling reaction required for intercellular transport, gene unknown

466. ergosta-5,7,22,24(28)-tetraen-3beta-ol transport (y002139)
   ergosta-5,7,22,24(28)-tetraen-3beta-ol [extracellular] <-> ergosta-5,7,22,24(28)-tetraen-3beta-ol [cytoplasm]
   Note: Modeling reaction required for intercellular transport, gene unknown

467. ergosta-5,6,22,24,(28)-tetraen-3beta-ol transport (y001754)
   ergosta-5,7,22,24(28)-tetraen-3beta-ol [cytoplasm] <-> ergosta-5,7,22,24(28)-tetraen-3beta-ol [endoplasmic reticulum]
   Note: Modeling reaction required for intercellular transport, gene unknown

468. 3-hydroxyacyl-thioester dehydratase (trans-but-2-enoyl-ACP) (y002148), EC 4.2.1.-
   3-hydroxybutanoyl-ACP <-> H2O + trans-but-2-enoyl-ACP  (mitochondrion)
   Genes: YALI0A19096g
   Evidence: PMID 15387819
   Note: Reaction included due to orthology with S. cerevisiae gene, added by getModelFromHomology

469. 3-hydroxyacyl-thioester dehydratase (trans-hex-2-enoyl-ACP) (y002149), EC 4.2.1.-
   3-hydroxyhexanoyl-ACP <-> H2O + trans-hex-2-enoyl-ACP  (mitochondrion)
   Genes: YALI0A19096g
   Evidence: PMID 15387819
   Note: Reaction included due to orthology with S. cerevisiae gene, added by getModelFromHomology

470. 3-hydroxyacyl-thioester dehydratase (trans-oct-2-enoyl-ACP) (y002150), EC 4.2.1.-
   3-hydroxyoctanoyl-ACP <-> H2O + trans-oct-2-enoyl-ACP  (mitochondrion)
   Genes: YALI0A19096g
   Evidence: PMID 15387819
   Note: Reaction included due to orthology with S. cerevisiae gene, added by getModelFromHomology

471. octanoate (n-C8:0) transport (y002184)
   octanoate [extracellular] <-> octanoate [cytoplasm]
   Note: Modeling reaction required for intercellular transport, gene unknown

472. fatty acid transport (y001776)
   octanoate [cytoplasm] <-> octanoate [peroxisome]
   Note: Modeling reaction required for intercellular transport, gene unknown

473. decanoate (n-C10:0) transport (y002185)
   decanoate [extracellular] <-> decanoate [cytoplasm]
   Note: Modeling reaction required for intercellular transport, gene unknown

474. fatty acid transport (y001770)
   decanoate [cytoplasm] <-> decanoate [peroxisome]
   Note: Modeling reaction required for intercellular transport, gene unknown

475. laurate (n-C12:0) transport (y002186)
   laurate [extracellular] <-> laurate [cytoplasm]
   Note: Modeling reaction required for intercellular transport, gene unknown

476. fatty acid transport (y001771)
   laurate [cytoplasm] <-> laurate [peroxisome]
   Note: Modeling reaction required for intercellular transport, gene unknown

477. laurate transport, cytoplasm-ER membrane (y003508)
   laurate [cytoplasm] <-> laurate [endoplasmic reticulum membrane]
   Note: Modeling reaction required for intercellular transport, gene unknown

478. laurate transport, ER membrane-lipid particle (y003681)
   laurate [endoplasmic reticulum membrane] <-> laurate [lipid particle]
   Note: Modeling reaction required for intercellular transport, gene unknown

479. butyrate (n-C4:0) transport (y002190)
   butyrate [extracellular] <-> butyrate [cytoplasm]
   Note: Modeling reaction required for intercellular transport, gene unknown

480. butyrate (n-C4:0) transport, cytoplasm-peroxisome (y002229)
   butyrate [cytoplasm] <-> butyrate [peroxisome]
   Note: Modeling reaction required for intercellular transport, gene unknown

481. hexanoate (n-C6:0) transport (y002191)
   hexanoate [extracellular] <-> hexanoate [cytoplasm]
   Note: Modeling reaction required for intercellular transport, gene unknown

482. hexanoate (n-C6:0) transport, cytoplasm-peroxisome (y002230)
   hexanoate [cytoplasm] <-> hexanoate [peroxisome]
   Note: Modeling reaction required for intercellular transport, gene unknown

483. octadecenoate (n-C18:1) transport (y002192)
   oleate [extracellular] <-> oleate [cytoplasm]
   Note: Modeling reaction required for intercellular transport, gene unknown

484. octadecenoate (n-C18:1) transport, cytoplasm-peroxisome (y002231)
   oleate [cytoplasm] <-> oleate [peroxisome]
   Note: Modeling reaction required for intercellular transport, gene unknown

485. oleate transport, cytoplasm-ER membrane (y003513)
   oleate [cytoplasm] <-> oleate [endoplasmic reticulum membrane]
   Note: Modeling reaction required for intercellular transport, gene unknown

486. octadecenoate (n-C18:1) transport, cytoplasm-lipid particle (y003574)
   oleate [cytoplasm] <-> oleate [lipid particle]
   Note: Modeling reaction required for intercellular transport, gene unknown

487. oleate transport, cell envelope-cytoplasm (y003611)
   oleate [cell envelope] <-> oleate [cytoplasm]
   Note: Modeling reaction required for intercellular transport, gene unknown

488. fatty-acid--CoA ligase (behenate), ER membrane (y002213)
   coenzyme A + ATP + behenate -> docosanoyl-CoA + AMP + diphosphate  (endoplasmic reticulum membrane)
   Genes: YALI0E16016g
   Evidence: PMID 22345606
   Note: Reaction included due to orthology and bidirectional BLAST with S. cerevisiae gene, added by getModelFromHomology

489. docosanoyl-CoA transport, cytoplasm-ER membrane (y003522)
   docosanoyl-CoA [cytoplasm] <-> docosanoyl-CoA [endoplasmic reticulum membrane]
   Note: Modeling reaction required for intercellular transport, gene unknown

490. fatty-acid--CoA ligase (behenate), lipid particle (y002216)
   coenzyme A + ATP + behenate -> diphosphate + AMP + docosanoyl-CoA  (lipid particle)
   Genes: YALI0E16016g
   Evidence: PMID 22345606
   Note: Reaction included due to orthology and bidirectional BLAST with S. cerevisiae gene, added by getModelFromHomology

491. docosanoyl-CoA transport, lipid particle-cytoplasm (y003598)
   docosanoyl-CoA [lipid particle] <-> docosanoyl-CoA [cytoplasm]
   Note: Modeling reaction required for intercellular transport, gene unknown

492. docosanoyl-CoA transport, cell envelope-cytoplasm (y003613)
   docosanoyl-CoA [cell envelope] <-> docosanoyl-CoA [cytoplasm]
   Note: Modeling reaction required for intercellular transport, gene unknown

493. 2-enoyl-CoA hydratase (3-hydroxydecanoyl-CoA) (y002248), EC 1.1.1.n12, 4.2.1.119
   H2O + trans-dec-2-enoyl-CoA -> (R)-3-hydroxydecanoyl-CoA  (peroxisome)
   Genes: YALI0E15378g
   Evidence: PMID 12697341
   Note: Reaction included due to bidirectional BLAST with S. cerevisiae gene, added by getModelFromHomology

494. 3-hydroxyacyl-CoA dehydrogenase (3-oxodecanoyl-CoA) (y002266), EC 1.1.1.n12, 4.2.1.119
   (R)-3-hydroxydecanoyl-CoA + NAD <-> 3-oxodecanoyl-CoA + H+ + NADH  (peroxisome)
   Genes: YALI0E15378g
   Evidence: PMID 12697341
   Note: Reaction included due to bidirectional BLAST with S. cerevisiae gene, added by getModelFromHomology

495. 2-enoyl-CoA hydratase (3-hydroxydodecanoyl-CoA) (y002249), EC 1.1.1.n12, 4.2.1.119
   H2O + trans-dodec-2-enoyl-CoA -> (R)-3-hydroxylauroyl-CoA  (peroxisome)
   Genes: YALI0E15378g
   Evidence: PMID 12697341
   Note: Reaction included due to bidirectional BLAST with S. cerevisiae gene, added by getModelFromHomology

496. 3-hydroxyacyl-CoA dehydrogenase (3-oxododecanoyl-CoA) (y002267), EC 1.1.1.n12, 4.2.1.119
   (R)-3-hydroxylauroyl-CoA + NAD <-> 3-oxolauroyl-CoA + H+ + NADH  (peroxisome)
   Genes: YALI0E15378g
   Evidence: PMID 12697341
   Note: Reaction included due to bidirectional BLAST with S. cerevisiae gene, added by getModelFromHomology

497. 2-enoyl-CoA hydratase (3-hydroxytetradecanoyl-CoA) (y002250), EC 1.1.1.n12, 4.2.1.119
   H2O + trans-tetradec-2-enoyl-CoA -> (S)-3-hydroxytetradecanoyl-CoA  (peroxisome)
   Genes: YALI0E15378g
   Evidence: PMID 12697341
   Note: Reaction included due to bidirectional BLAST with S. cerevisiae gene, added by getModelFromHomology

498. 3-hydroxyacyl-CoA dehydrogenase (3-oxotetradecanoyl-CoA) (y000057), EC 1.1.1.n12, 4.2.1.119
   (S)-3-hydroxytetradecanoyl-CoA + NAD <-> 3-oxotetradecanoyl-CoA + H+ + NADH  (peroxisome)
   Genes: YALI0E15378g
   Note: Reaction included due to bidirectional BLAST with S. cerevisiae gene, added by getModelFromHomology

499. 2-enoyl-CoA hydratase (3-hydroxyhexadecanoyl-CoA) (y002251), EC 1.1.1.n12, 4.2.1.119
   H2O + hexadec-2-enoyl-CoA -> (S)-3-hydroxypalmitoyl-CoA  (peroxisome)
   Genes: YALI0E15378g
   Evidence: PMID 12697341
   Note: Reaction included due to bidirectional BLAST with S. cerevisiae gene, added by getModelFromHomology

500. 3-hydroxyacyl-CoA dehydrogenase (3-oxohexadecanoyl-CoA) (y002268), EC 1.1.1.n12, 4.2.1.119
   (S)-3-hydroxypalmitoyl-CoA + NAD <-> 3-oxopalmitoyl-CoA + H+ + NADH  (peroxisome)
   Genes: YALI0E15378g
   Evidence: PMID 12697341
   Note: Reaction included due to bidirectional BLAST with S. cerevisiae gene, added by getModelFromHomology

501. 2-enoyl-CoA hydratase (3-hydroxyoctadecanoyl-CoA) (y002252), EC 1.1.1.n12, 4.2.1.119
   H2O + trans-octadec-2-enoyl-CoA -> 3-hydroxyoctadecanoyl-CoA  (peroxisome)
   Genes: YALI0E15378g
   Evidence: PMID 12697341
   Note: Reaction included due to bidirectional BLAST with S. cerevisiae gene, added by getModelFromHomology

502. 3-hydroxyacyl-CoA dehydrogenase (3-oxooctadecanoyl-CoA) (y002269), EC 1.1.1.n12, 4.2.1.119
   3-hydroxyoctadecanoyl-CoA + NAD <-> 3-oxooctadecanoyl-CoA + H+ + NADH  (peroxisome)
   Genes: YALI0E15378g
   Evidence: PMID 12697341
   Note: Reaction included due to bidirectional BLAST with S. cerevisiae gene, added by getModelFromHomology

503. 2-enoyl-CoA hydratase (3-hydroxyhexacosanoyl-CoA) (y002253), EC 1.1.1.n12, 4.2.1.119
   H2O + trans-hexacos-2-enoyl-CoA -> (S)-3-hydroxyhexacosanoyl-CoA  (peroxisome)
   Genes: YALI0E15378g
   Evidence: PMID 12697341
   Note: Reaction included due to bidirectional BLAST with S. cerevisiae gene, added by getModelFromHomology

504. 3-hydroxyacyl-CoA dehydrogenase (3-oxohexacosanoyl-CoA) (y002270), EC 1.1.1.n12, 4.2.1.119
   (S)-3-hydroxyhexacosanoyl-CoA + NAD <-> 3-oxohexacosanoyl-CoA + H+ + NADH  (peroxisome)
   Genes: YALI0E15378g
   Evidence: PMID 12697341
   Note: Reaction included due to bidirectional BLAST with S. cerevisiae gene, added by getModelFromHomology

505. 2-enoyl-CoA hydratase (3-hydroxybutanoyl-CoA) (y002254), EC 1.1.1.n12, 4.2.1.119
   H2O + trans-but-2-enoyl-CoA -> (R)-3-hydroxybutanoyl-CoA  (peroxisome)
   Genes: YALI0E15378g
   Evidence: PMID 12697341
   Note: Reaction included due to bidirectional BLAST with S. cerevisiae gene, added by getModelFromHomology

506. 3-hydroxyacyl-CoA dehydrogenase (3-oxobutanoyl-CoA) (y002271), EC 1.1.1.n12, 4.2.1.119
   NAD + (R)-3-hydroxybutanoyl-CoA -> H+ + NADH + acetoacetyl-CoA  (peroxisome)
   Genes: YALI0E15378g
   Evidence: PMID 12697341
   Note: Reaction included due to bidirectional BLAST with S. cerevisiae gene, added by getModelFromHomology

507. 2-enoyl-CoA hydratase (3-hydroxyhexanoyl-CoA) (y002255), EC 1.1.1.n12, 4.2.1.119
   H2O + trans-hex-2-enoyl-CoA -> (R)-3-hydroxyhexanoyl-CoA  (peroxisome)
   Genes: YALI0E15378g
   Evidence: PMID 12697341
   Note: Reaction included due to bidirectional BLAST with S. cerevisiae gene, added by getModelFromHomology

508. 3-hydroxyacyl-CoA dehydrogenase (3-oxohexanoyl-CoA) (y002272), EC 1.1.1.n12, 4.2.1.119
   NAD + (R)-3-hydroxyhexanoyl-CoA -> H+ + NADH + 3-oxohexanoyl-CoA  (peroxisome)
   Genes: YALI0E15378g
   Evidence: PMID 12697341
   Note: Reaction included due to bidirectional BLAST with S. cerevisiae gene, added by getModelFromHomology

509. 2-enoyl-CoA hydratase (3-hydroxyoctanoyl-CoA) (y002256), EC 1.1.1.n12, 4.2.1.119
   H2O + trans-oct-2-enoyl-CoA -> (R)-3-hydroxyoctanoyl-CoA  (peroxisome)
   Genes: YALI0E15378g
   Evidence: PMID 12697341
   Note: Reaction included due to bidirectional BLAST with S. cerevisiae gene, added by getModelFromHomology

510. 3-hydroxyacyl-CoA dehydrogenase (3-oxooctanoyl-CoA) (y002273), EC 1.1.1.n12, 4.2.1.119
   NAD + (R)-3-hydroxyoctanoyl-CoA -> H+ + NADH + 3-oxooctanoyl-CoA  (peroxisome)
   Genes: YALI0E15378g
   Evidence: PMID 12697341
   Note: Reaction included due to bidirectional BLAST with S. cerevisiae gene, added by getModelFromHomology

511. 2-enoyl-CoA hydratase (3-hydroxyicosanoyl-CoA) (y002257), EC 1.1.1.n12, 4.2.1.119
   H2O + trans-icos-2-enoyl-CoA -> (R)-3-hydroxyicosanoyl-CoA  (peroxisome)
   Genes: YALI0E15378g
   Evidence: PMID 12697341
   Note: Reaction included due to bidirectional BLAST with S. cerevisiae gene, added by getModelFromHomology

512. 3-hydroxyacyl-CoA dehydrogenase (3-oxoicosanoyl-CoA) (y002274), EC 1.1.1.n12, 4.2.1.119
   NAD + (R)-3-hydroxyicosanoyl-CoA -> H+ + NADH + 3-oxoicosanoyl-CoA  (peroxisome)
   Genes: YALI0E15378g
   Evidence: PMID 12697341
   Note: Reaction included due to bidirectional BLAST with S. cerevisiae gene, added by getModelFromHomology

513. 2-enoyl-CoA hydratase (3-hydroxydocosanoyl-CoA) (y002258), EC 1.1.1.n12, 4.2.1.119
   H2O + trans-docos-2-enoyl-CoA -> (R)-3-hydroxydocosanoyl-CoA  (peroxisome)
   Genes: YALI0E15378g
   Evidence: PMID 12697341
   Note: Reaction included due to bidirectional BLAST with S. cerevisiae gene, added by getModelFromHomology

514. 3-hydroxyacyl-CoA dehydrogenase (3-oxodocosanoyl-CoA) (y002275), EC 1.1.1.n12, 4.2.1.119
   NAD + (R)-3-hydroxydocosanoyl-CoA -> H+ + NADH + 3-oxodocosanoyl-CoA  (peroxisome)
   Genes: YALI0E15378g
   Evidence: PMID 12697341
   Note: Reaction included due to bidirectional BLAST with S. cerevisiae gene, added by getModelFromHomology

515. 2-enoyl-CoA hydratase (3-hydroxytetracosanoyl-CoA) (y002259), EC 1.1.1.n12, 4.2.1.119
   H2O + trans-tetracos-2-enoyl-CoA -> (R)-3-hydroxytetracosanoyl-CoA  (peroxisome)
   Genes: YALI0E15378g
   Evidence: PMID 12697341
   Note: Reaction included due to bidirectional BLAST with S. cerevisiae gene, added by getModelFromHomology

516. 3-hydroxyacyl-CoA dehydrogenase (3-oxotetracosanoyl-CoA) (y002276), EC 1.1.1.n12, 4.2.1.119
   NAD + (R)-3-hydroxytetracosanoyl-CoA -> H+ + NADH + 3-oxotetracosanoyl-CoA  (peroxisome)
   Genes: YALI0E15378g
   Evidence: PMID 12697341
   Note: Reaction included due to bidirectional BLAST with S. cerevisiae gene, added by getModelFromHomology

517. 2-enoyl-CoA hydratase (3-hydroxy-cis-hexadec-9-enoyl-CoA) (y002260), EC 1.1.1.n12, 4.2.1.119
   H2O + trans-2,cis-9-hexadecadienoyl-CoA -> (R)-3-hydroxy-cis-hexadec-9-enoyl-CoA  (peroxisome)
   Genes: YALI0E15378g
   Evidence: PMID 12697341
   Note: Reaction included due to bidirectional BLAST with S. cerevisiae gene, added by getModelFromHomology

518. 3-hydroxyacyl-CoA dehydrogenase (3-oxo-cis-hexadec-9-enoyl-CoA) (y002277), EC 1.1.1.n12, 4.2.1.119
   NAD + (R)-3-hydroxy-cis-hexadec-9-enoyl-CoA -> H+ + NADH + 3-oxo-cis-hexadec-9-enoyl-CoA  (peroxisome)
   Genes: YALI0E15378g
   Evidence: PMID 12697341
   Note: Reaction included due to bidirectional BLAST with S. cerevisiae gene, added by getModelFromHomology

519. 2-enoyl-CoA hydratase (3-hydroxy-cis-tetradec-7-enoyl-CoA) (y002261), EC 1.1.1.n12, 4.2.1.119
   H2O + trans-2,cis-7-tetradecadienoyl-CoA -> (R)-3-hydroxy-cis-tetradec-7-enoyl-CoA  (peroxisome)
   Genes: YALI0E15378g
   Evidence: PMID 12697341
   Note: Reaction included due to bidirectional BLAST with S. cerevisiae gene, added by getModelFromHomology

520. 3-hydroxyacyl-CoA dehydrogenase (3-oxo-cis-tetradec-7-enoyl-CoA) (y002278), EC 1.1.1.n12, 4.2.1.119
   NAD + (R)-3-hydroxy-cis-tetradec-7-enoyl-CoA -> H+ + NADH + 3-oxo-cis-tetradec-7-enoyl-CoA  (peroxisome)
   Genes: YALI0E15378g
   Evidence: PMID 12697341
   Note: Reaction included due to bidirectional BLAST with S. cerevisiae gene, added by getModelFromHomology

521. 2-enoyl-CoA hydratase (3-hydroxy-cis-dodec-5-enoyl-CoA) (y002262), EC 1.1.1.n12, 4.2.1.119
   H2O + trans-2,cis-5-dodecadienoyl-CoA -> (R)-3-hydroxy-cis-dodec-5-enoyl-CoA  (peroxisome)
   Genes: YALI0E15378g
   Evidence: PMID 12697341
   Note: Reaction included due to bidirectional BLAST with S. cerevisiae gene, added by getModelFromHomology

522. 3-hydroxyacyl-CoA dehydrogenase (3-oxo-cis-dodec-5-enoyl-CoA) (y002279), EC 1.1.1.n12, 4.2.1.119
   NAD + (R)-3-hydroxy-cis-dodec-5-enoyl-CoA -> H+ + NADH + 3-oxo-cis-dodec-5-enoyl-CoA  (peroxisome)
   Genes: YALI0E15378g
   Evidence: PMID 12697341
   Note: Reaction included due to bidirectional BLAST with S. cerevisiae gene, added by getModelFromHomology

523. 2-enoyl-CoA hydratase (3-hydroxy-cis-octadec-9-enoyl-CoA) (y002263), EC 1.1.1.n12, 4.2.1.119
   H2O + trans-2,cis-9-octadecadienoyl-CoA -> (R)-3-hydroxy-cis-octadec-9-enoyl-CoA  (peroxisome)
   Genes: YALI0E15378g
   Evidence: PMID 12697341
   Note: Reaction included due to bidirectional BLAST with S. cerevisiae gene, added by getModelFromHomology

524. 3-hydroxyacyl-CoA dehydrogenase (3-oxo-cis-octadec-9-enoyl-CoA) (y002280), EC 1.1.1.n12, 4.2.1.119
   NAD + (R)-3-hydroxy-cis-octadec-9-enoyl-CoA -> H+ + NADH + 3-oxo-cis-octadec-9-enoyl-CoA  (peroxisome)
   Genes: YALI0E15378g
   Evidence: PMID 12697341
   Note: Reaction included due to bidirectional BLAST with S. cerevisiae gene, added by getModelFromHomology

525. 2-enoyl-CoA hydratase (3-hydroxy-cis-hexadec-7-enoyl-CoA) (y002264), EC 1.1.1.n12, 4.2.1.119
   H2O + trans-2,cis-7-hexadecadienoyl-CoA -> (R)-3-hydroxy-cis-hexadec-7-enoyl-CoA  (peroxisome)
   Genes: YALI0E15378g
   Evidence: PMID 12697341
   Note: Reaction included due to bidirectional BLAST with S. cerevisiae gene, added by getModelFromHomology